A biosynthetic gene cluster
Organism: Streptomyces clavuligerus DSM 738 (NCBI taxon 1901)
Biosynthetic class: NRPS, Type I (thioesterases WDN57387.1)
Locus: CP086233.1, positions 1489938-1554902. Evidence linking the locus to the compound: Knock-out studies [doi:10.1021/acschembio.3c00281]
Annotation: completeness complete, quality high, entry retired (Missing compound name).

References: doi:10.1021/acschembio.3c00281

This cluster makes  (MIBiG BGC0003016).

